Protein digestion and absorption
KEGG reference pathway map04974
Class: Organismal Systems > Digestive system

Protein is a dietary component essential for nutritional homeostasis in humans. Normally, ingested protein undergoes a complex series of degradative processes following the action of gastric, pancreatic and small intestinal enzymes. The result of this proteolytic activity is a mixture of amino acids and small peptides. Amino acids (AAs) are transported into the enterocyte (intestinal epithelial cell) by a variety of AA transporters that are specific for cationic (basic) AA, neutral AA, and anionic (acidic) AA. Small peptides are absorbed into enterocytes by the PEPT1 transporter. Inside enterocytes peptides are hydrolyzed, and the resulting amino acids are released together with those absorbed by AA transporters into blood via multiple, basolateral, AA transporters. Hydrolysis-resistant peptides, however, are transported out of the cells by a basolateral peptide transporter that has not been identified molecularly.

## Interactions and regulation
- Hydrochloric acid activates PGA.

## Orthologs on the map
- dipeptidyl-peptidase 4 (DPP4, CD26, K01278) [EC 3.4.14.5]: human DPP4
- lysosomal Pro-X carboxypeptidase (PRCP, K01285) [EC 3.4.16.2]: human PRCP
- carboxypeptidase B (CPB1, K01291) [EC 3.4.17.2]: human CPB1
- carboxypeptidase A2 (CPA2, K01298) [EC 3.4.17.15]: human CPA2
- carboxypeptidase B2 (CPB2, K01300) [EC 3.4.17.20]: human CPB2
- chymotrypsin (CTRB, K01310) [EC 3.4.21.1]: human CTRB1, CTRB2
- trypsin (PRSS1_2_3, K01312) [EC 3.4.21.4]: human PRSS1, PRSS2, PRSS3
- pancreatic endopeptidase E (CELA3, K01345) [EC 3.4.21.70]: human CELA3A, CELA3B
- pancreatic elastase II (CELA2, K01346) [EC 3.4.21.71]: human CELA2B, CELA2A
- neprilysin (MME, CD10, K01389) [EC 3.4.24.11]: human MME
- meprin A (MEP1A, K01395) [EC 3.4.24.18]: human MEP1A
- sodium/potassium-transporting ATPase subunit gamma (FXYD domain-containing ion transport regulator 2) (FXYD2, ATP1G1, K01538): human FXYD2
- sodium/potassium-transporting ATPase subunit alpha (ATP1A, K01539) [EC 7.2.2.13]: human ATP1A1, ATP1A2, ATP1A3, ATP1A4
- sodium/potassium-transporting ATPase subunit beta (ATP1B, CD298, K01540): human ATP1B4, ATP1B1, ATP1B2, ATP1B3
- potassium voltage-gated channel Isk-related subfamily E member 3 (KCNE3, K04897): human KCNE3
- potassium channel subfamily K member 5 (KCNK5, K2P5.1, K04916): human KCNK5
- potassium voltage-gated channel KQT-like subfamily member 1 (KCNQ1, KV7.1, K04926): human KCNQ1
- potassium intermediate/small conductance calcium-activated channel subfamily N member 4 (KCNN4, KCA3.1, K04945): human KCNN4
- potassium inwardly-rectifying channel subfamily J member 13 (KCNJ13, KIR7.1, K05006): human KCNJ13
- solute carrier family 6 (neurotransmitter transporter) member 19 (SLC6A19, K05334): human SLC6A19
- solute carrier family 1 (neuronal/epithelial high affinity glutamate transporter), member 1 (SLC1A1, EAAT3, K05612): human SLC1A1
- solute carrier family 1 (neutral amino acid transporter), member 5 (SLC1A5, K05616): human SLC1A5
- solute carrier family 8 (sodium/calcium exchanger) (SLC8A, NCX, K05849): human SLC8A2, SLC8A1, SLC8A3
- pepsin A (PGA, K06002) [EC 3.4.23.1]: human 124906959, 128966586, PGA5, PGA3, PGA4
- collagen type I alpha (COL1A, K06236): human COL1A1, COL1A2, COL2A1, COL3A1, COL5A1, COL5A2, COL11A1, COL11A2, COL24A1, COL5A3, COL27A1
- collagen type IV alpha (COL4A, K06237): human COL4A1, COL4A2, COL4A3, COL4A4, COL4A5, COL4A6
- collagen type VI alpha (COL6A, K06238): human COL6A1, COL6A2, COL6A3, COL6A6, COL6A5
- solute carrier family 3, member 2 (SLC3A2, MDU1, K06519): human SLC3A2
- collagen type XVIII alpha (COL18A, K06823): human COL18A1
- collagen type XVII alpha (COL17A, BP180, K07603): human COL17A1
- collagen type IX alpha (COL9A, K08131): human COL9A1, COL9A2, COL9A3
- collagen type XII alpha (COL12A, K08132): human COL12A1
- collagen type XIV alpha (COL14A, K08133): human COL14A1
- collagen type XV alpha (COL15A, K08135): human COL15A1
- MFS transporter, MCT family, solute carrier family 16 (monocarboxylic acid transporters), member 10 (SLC16A10, K08187): human SLC16A10
- meprin B (MEP1B, K08606) [EC 3.4.24.63]: human MEP1B
- carboxypeptidase A1 (CPA1, K08779) [EC 3.4.17.1]: human CPA1
- carboxypeptidase A3 (CPA3, K08780) [EC 3.4.17.1]: human CPA3
- chymotrypsin-like protease (CTRL, K09632) [EC 3.4.21.-]: human CTRL
- angiotensin-converting enzyme 2 (ACE2, ACEH, K09708) [EC 3.4.17.23]: human ACE2
- solute carrier family 9 (sodium/hydrogen exchanger), member 3 (SLC9A3, NHE3, K12040): human SLC9A3
- solute carrier family 7 (L-type amino acid transporter), member 8 (SLC7A8, LAT2, K13781): human SLC7A8
- solute carrier family 7 (L-type amino acid transporter), member 7 (SLC7A7, K13867): human SLC7A7
- solute carrier family 7 (L-type amino acid transporter), member 9/15 (SLC7A9_15, BAT1, K13868): human SLC7A9
- solute carrier family 15 (oligopeptide transporter), member 1 (SLC15A1, PEPT1, K14206): human SLC15A1
- solute carrier family 38 (sodium-coupled neutral amino acid transporter), member 2 (SLC38A2, SNAT2, K14207): human SLC38A2
- Xaa-Pro aminopeptidase 2 (XPNPEP2, K14208) [EC 3.4.11.9]: human XPNPEP2
- solute carrier family 36 (proton-coupled amino acid transporter) (SLC36A, PAT, K14209): human SLC36A4, SLC36A2, SLC36A1, SLC36A3; budding yeast AVT3, AVT4
- solute carrier family 3 (neutral and basic amino acid transporter), member 1 (SLC3A1, RBAT, K14210): human SLC3A1
- elastin (ELN, K14211): human ELN
- collagen type XIII alpha (COL13A, K16617): human COL13A1
- collagen type VII alpha (COL7A, K16628): human COL7A1
- collagen type XXI alpha (COL21A, K16629): human COL21A1
- collagen type XXII alpha (COL22A, K16630): human COL22A1
- collagen type X alpha (COL10A, K19479): human COL10A1
- collagen type II alpha (COL2A, K19719): human COL2A1
- collagen type III alpha (COL3A, K19720): human COL3A1
- collagen type V/XI/XXIV/XXVII, alpha (COL5AS, K19721): human COL5A1, COL5A2, COL11A1, COL11A2, COL24A1, COL5A3, COL27A1
- collagen type VIII alpha (COL8A, K23455): human COL8A1, COL8A2
- collagen type XXVIII alpha (COL28A, K23619): human COL28A1
- collagen type XVI alpha (COL16A, K24339): human COL16A1
- collagen type XIX alpha (COL19A, K24340): human COL19A1
- collagen type XXIII alpha (COL23A, K24355): human COL23A1
- collagen type XXV alpha (COL25A, K24356): human COL25A1
- collagen type XX alpha (COL20A, K24357): human COL20A1
- collagen type XXVI alpha (EMI domain-containing protein 2) (COL26A, EMID2, K24358): human COL26A1

## Compounds
- CO2 (C00011)
- Ammonia (C00014)
- L-Glutamate (C00025)
- Acetate (C00033)
- Glycine (C00037)
- L-Alanine (C00041)
- L-Lysine (C00047)
- L-Aspartate (C00049)
- L-Arginine (C00062)
- L-Glutamine (C00064)
- L-Serine (C00065)
- L-Methionine (C00073)
- Calcium cation (C00076)
- L-Tryptophan (C00078)
- L-Phenylalanine (C00079)
- H+ (C00080)
- L-Tyrosine (C00082)
- L-Cysteine (C00097)
- beta-Alanine (C00099)
- L-Leucine (C00123)
- Putrescine (C00134)
- L-Histidine (C00135)
- Phenol (C00146)
- L-Proline (C00148)
- L-Asparagine (C00152)
- Propanoate (C00163)
- L-Valine (C00183)
- L-Threonine (C00188)
- Potassium cation (C00238)
- Butanoic acid (C00246)
- Hydrogen (C00282)
- Histamine (C00388)
- L-Isoleucine (C00407)
- Indole (C00463)
- Tyramine (C00483)
- L-Cystine (C00491)
- Hydrochloric acid (C01327)
- Sodium cation (C01330)
- Methane (C01438)
- 4-Cresol (C01468)
- Cadaverine (C01672)
- Piperidine (C01746)
- 2-Methylpropanoate (C02632)
- Branched chain fatty acid (C05996)
- 3-Methylbutanoic acid (C08262)
- L-Pyrrolysine (C16138)
- 2-Methylbutyrate (C18319)

## Related pathways
- Alanine, aspartate and glutamate metabolism (map00250)
- Tight junction (map04530)
- Gastric acid secretion (map04971)
- Pancreatic secretion (map04972)

## Cross-references
- GO: 0044256 0050892

## References
- Broer S. Amino acid transport across mammalian intestinal and renal epithelia. Physiol Rev 88:249-86 (2008) doi:10.1152/physrev.00018.2006
- Palacin M et al. The genetics of heteromeric amino acid transporters. Physiology (Bethesda) 20:112-24 (2005) doi:10.1152/physiol.00051.2004
- Goodman BE. Insights into digestion and absorption of major nutrients in humans. Adv Physiol Educ 34:44-53 (2010) doi:10.1152/advan.00094.2009
- Wagner CA et al. Function and structure of heterodimeric amino acid transporters. Am J Physiol Cell Physiol 281:C1077-93 (2001) doi:10.1152/ajpcell.2001.281.4.C1077
- Broer S. Apical transporters for neutral amino acids: physiology and pathophysiology. Physiology (Bethesda) 23:95-103 (2008) doi:10.1152/physiol.00045.2007
- Wu G. Intestinal mucosal amino acid catabolism. J Nutr 128:1249-52 (1998) PMID:9687539
- Daniel H. Molecular and integrative physiology of intestinal peptide transport. Annu Rev Physiol 66:361-84 (2004) doi:10.1146/annurev.physiol.66.032102.144149
- Rubio-Aliaga I and Daniel H. Mammalian peptide transporters as targets for drug delivery. Trends Pharmacol Sci 23:434-40 (2002) doi:10.1016/S0165-6147(02)02072-2
- Bai JP. Distribution of brush-border membrane peptidases along the rat intestine. Pharm Res 11:897-900 (1994) PMID:7937532
- Guarner F and Malagelada JR. Gut flora in health and disease. Lancet 361:512-9 (2003) doi:10.1016/S0140-6736(03)12489-0
- Smith EA and Macfarlane GT. Dissimilatory amino Acid metabolism in human colonic bacteria. Anaerobe 3:327-37 (1997) doi:10.1006/anae.1997.0121
- Schepers E et al. The gut: the forgotten organ in uremia? Blood Purif 29:130-6 (2010) doi:10.1159/000245639
- John H.Cummings. The large intestine in nutrition and disease Institut Danone
- Heitzmann D and Warth R. Physiology and pathophysiology of potassium channels in gastrointestinal epithelia. Physiol Rev 88:1119-82 (2008) doi:10.1152/physrev.00020.2007
- PubMed ids linked to this entry: 11546643, 12237156, 12583961, 14977407, 15772300, 16887608, 18195088, 18400692, 18626068, 20093818, 20522896, 7937532, 9687539
